# CcpA regulon

Organism: Clostridium tetani E88
Source: RegPrecise 3
Regulator type: Transcription factor
Regulation mode: repressor (activator)
Size: 35 genes in 20 operons
Method: comparative genomics reconstruction; positions are relative to the first gene's start codon

Regulated operons:
- CTC02292-hslO. Site: AAGAAAAATATATAAT at -51 (score 4.2). Genes: CTC02292: Methyltransferase (EC 2.1.1.-); hslO (CTC02291): Chaperonin.
- glsA. Sites: ATAAAAACAATATAAA at -167 (score 4.2); AATAAAACGATAAAAA at -148 (score 4.2). Genes: glsA (CTC00566): Glutaminase (EC 3.5.1.2).
- yxkH. Site: TTGAAATAGATATTAA at -163 (score 4.1). Genes: yxkH (CTC01186): Possible polysaccharide deacetylase.
- spoIVB. Site: ATGAAAACATTTTATA at -78 (score 4.7). Genes: spoIVB (CTC01570): Stage IV sporulation protein B.
- hom. Site: AAGAAAACGTTTTCTT at -24 (score 4.7). Genes: hom (CTC00886): Homoserine dehydrogenase (EC 1.1.1.3).
- glcK. Site: TAGAAAAAAATTAAAA at -286 (score 4.3). Genes: glcK (CTC00230): Glucokinase (EC 2.7.1.2).
- glpF. Site: AATTAAATATTTATTA at -32 (score 3.8). Genes: glpF (CTC01996): Glycerol uptake facilitator protein.
- dhaK-dhaM-dhaL-glpP-glpK. Site: ATTAAAAATATTTCAA at -169 (score 4.3). Genes: dhaK (CTC01762): Phosphoenolpyruvate-dihydroxyacetone phosphotransferase (EC 2.7.1.121), dihydroxyacetone binding subunit DhaK; dhaM (CTC01761): Phosphoenolpyruvate-dihydroxyacetone phosphotransferase (EC 2.7.1.121), ADP-binding subunit DhaL; dhaL (CTC01760): Phosphoenolpyruvate-dihydroxyacetone phosphotransferase (EC 2.7.1.121), subunit DhaM; DHA-specific IIA component; glpP (CTC01759): Glycerol uptake operon antiterminator regulatory protein; glpK (CTC01758): Glycerol kinase (EC 2.7.1.30).
- glpK. Site: TTGAAATCATTATAAT at -143 (score 4.2). Genes: glpK (CTC02462): Glycerol kinase (EC 2.7.1.30).
- gamP. Sites: TTTAAAAAAATAATAT at -29 (score 4.1); ATGAAAAAGCTATTTA at 0 (score 4.1). Genes: gamP (CTC00278): PTS system, predicted glucoseamine-specific IICBA component.
- ifcA. Site: ATGAAAAAATTAAAAT at -39 (score 4.5). Genes: ifcA (CTC01488): Fumarate reductase flavoprotein subunit (EC 1.3.99.1).
- serB-CTC00970-lldR-glcA. Site: ATTAAAATGATATAAT at -55 (score 4.5). Genes: serB (CTC00969): Phosphoserine phosphatase (EC 3.1.3.3); CTC00970: Hypothetical protein; lldR (CTC00971): Transcription regulator of lactate utilization, GntR family; glcA (CTC00972): L-lactate permease.
- mglB-mglA-mglC-galR-galT-CTC00865-galE. Site: ATGAAAAAGATTATAT at 42 (score 4.8). Genes: mglB (CTC00860): Galactose/methyl galactoside ABC transport system, D-galactose-binding periplasmic protein MglB (TC 3.A.1.2.3); mglA (CTC00861): Galactose/methyl galactoside ABC transport system, ATP-binding protein MglA (EC 3.6.3.17); mglC (CTC00862): Galactose/methyl galactoside ABC transport system, permease protein MglC (TC 3.A.1.2.3); galR (CTC00863): Transcription regulator of galactose utilization, LacI family; galT (CTC00864): Galactose-1-phosphate uridylyltransferase (EC 2.7.7.10); CTC00865: Galactokinase (EC 2.7.1.6); galE (CTC00866): UDP-glucose 4-epimerase (EC 5.1.3.2).
- ccpA. Site: TTATAAATAATTTAAA at -122 (score 4.1). Genes: ccpA (CTC00263): Catabolite control protein A, LacI family.
- thlA. Site: TTGAAAAATTTTTAAT at -113 (score 4.6). Genes: thlA (CTC00312): Acetyl-CoA acetyltransferase (EC 2.3.1.9).
- pflD-pflC. Site: TTAAAAAGGATTAAAT at -40 (score 4.1). Genes: pflD (CTC00936): pyruvate formate-lyase; pflC (CTC00937): Pyruvate formate-lyase activating enzyme (EC 1.97.1.4).
- rny. Site: ATAAAAAAATTAATAT at -69 (score 4.1). Genes: rny (CTC01290): Ribonuclease Y.
- CTC02162. Site: TTTAAAACTATTATTT at -155 (score 4.1). Genes: CTC02162: Metal-dependent hydrolase of the beta-lactamase superfamily II.
- mepA. Site: ATGTAAATTTTAAATT at -136 (score 4.2). Genes: mepA (CTC01362): Multi antimicrobial extrusion protein (Na(+)/drug antiporter), MATE family.
- tal. Sites: GTGTAAAAATTTACAA at -162 (score 3.9); TTTAAATTAATTAAAT at -78 (score 3.9); TTATAATAGATTTATT at -32 (score 3.9). Genes: tal (CTC00228): Transaldolase (EC 2.2.1.2).

Biological process: Carbohydrate metabolism
Effector: HPr, phosphocarrier protein
Regulator family: LacI
Regulator locus tag: CTC00263
Regulog: CcpA - Clostridia-1
